Possible Homo sapiens genes, matched automatically to the figure's text: MIR1976, HOXA9, PDK1, MTOR, RICTOR, TSC1, TSC2, EIF4B, RHEB, EIF4E, BRAF

Caption: mTOR signaling pathway (#hsa04150). TOR signaling pathway (#hsa04150) including the identified PPL (3/31/09 release). (1) The pathway host-gene (RSK) expresses a protective intragenic miRNA (miR-1976) which (2) acts against the expression of the MLL transcription factor. (3) MLL is responsible for HOXA9 transcription, that (4) leads to the expression of miR-196b which, if expressed, (5) would target RICTOR, dysregulating the mTORC2 complex in which RICTOR plays a central role.
Paper: A systematic analysis of a mi-RNA inter-pathway regulatory motif. Stefano Di Carlo, et al. J Clin Bioinforma. 2013;3:20-20. PMC3875894, F3
Pathway figure: mTOR signaling pathway (#hsa04150)
